Relations of Homo sapiens RPS27P6 in Comparative Toxicogenomics Database, through Pathway Commons

RPS27P6 is affected by chloropicrin [PMID 26352163].